Signaling by PACAP/ADCYAP1 mediated by VIPR1 receptor (Human)
Organism: Homo sapiens
Type: Gene Ontology causal activity model

Steps, upstream to downstream:
1. neuropeptide hormone activity, enabled by ADCYAP1 [direct assay: PMID 23800469]
   has part: type 1 vasoactive intestinal polypeptide receptor binding [PMID 36385145]; pituitary adenylate cyclase activating polypeptide activity [PMID 36385145]
   input: VIPR1 [PMID 36385145]
   occurs in: extracellular region [PMID 36385145]
   part of: adenylate cyclase-activating G protein-coupled receptor signaling pathway [PMID 36385145]
   directly positively regulates (+) step 2 (VIPR1 pituitary adenylate cyclase-activating polypeptide receptor activity) [direct assay: PMID 32296767]

2. pituitary adenylate cyclase-activating polypeptide receptor activity, enabled by VIPR1 [direct assay: PMID 36385145]
   input: GNAS [PMID 36385145]
   occurs in: plasma membrane [PMID 8179610]
   part of: adenylate cyclase-activating G protein-coupled receptor signaling pathway [PMID 36385145]
   directly positively regulates (+) step 3 (GNAS G protein activity) [direct assay: PMID 37963465]

3. G protein activity, enabled by GNAS [direct assay: PMID 17110384]
   occurs in: cytoplasmic side of plasma membrane [PMID 12135370]
   part of: adenylate cyclase-activating G protein-coupled receptor signaling pathway [PMID 17110384]
   directly positively regulates (+) step 4 (ADCY6 adenylate cyclase activity) [direct assay: PMID 17110384]

4. adenylate cyclase activity, enabled by ADCY6 [direct assay: PMID 17916776, PMID 23842570]
   output: 3',5'-cyclic AMP [PMID 17916776, PMID 23842570]
   part of: adenylate cyclase-activating G protein-coupled receptor signaling pathway [PMID 17110384]

Gene products: ADCY6, ADCYAP1, GNAS, VIPR1